Reaction: tRNA(Gly) (MNXM1091354) + glycine (MNXM29) + ATP (MNXM3) = diphosphate (MNXM11) + H(+) (MNXM1) + AMP (MNXM728294) + Glycyl-tRNA(Gly) (MNXM744113)
Mass and charge balanced.
Compounds:
- tRNA(Gly) (MNXM1091354; sabiorkM:3840), C15H25O16P2*3, charge 0, SMILES [*]C1OC(COP(=O)(O)OC2C(COP(=O)(O)OC3C(CO)OC([*])C3O)OC([*])C2O)C(O)C1O
- glycine (MNXM29; chebi:57305), C2H5NO2, charge 0, SMILES [NH3+]CC(=O)[O-]
- ATP (MNXM3; chebi:30616), C10H12N5O13P3, charge -4, SMILES NC1=NC=NC2=C1N=CN2[C@@H]1O[C@H](COP(=O)([O-])OP(=O)([O-])OP(=O)([O-])[O-])[C@@H](O)[C@H]1O
- diphosphate (MNXM11; chebi:33019), HO7P2, charge -3, SMILES [H]OP(=O)([O-])OP(=O)([O-])[O-]
- H(+) (MNXM1; mnx:PROTON), H, charge 1, SMILES [H+]
- AMP (MNXM728294; chebi:456215), C10H12N5O7P, charge -2, SMILES NC1=NC=NC2=C1N=CN2[C@@H]1O[C@H](COP(=O)([O-])[O-])[C@@H](O)[C@H]1O
- Glycyl-tRNA(Gly) (MNXM744113; sabiorkM:3870), C17H28NO17P2*3, charge 0, SMILES [*]C1OC(COP(=O)(O)OC2C(COP(=O)(O)OC3C(CO)OC([*])C3O)OC([*])C2O)C(OC(=O)CN)C1O

The same reaction in each source database:
- SABIO-RK: ATP + Glycine + tRNA(Gly) = Diphosphate + AMP + Glycyl-tRNA(Gly)

Names: glycine--tRNA ligase
EC numbers: 6.1.1.14 (glycine--tRNA ligase)
Source identifiers: SABIO-RK 403
MetaNetX MNXR173042
